Left side:
- 7-methylmellein: CHEBI:192524; formula C11H12O3, charge 0; SMILES Cc1ccc2c(c1O)C(=O)OC(C)C2
- 3 x reduced [NADPH--hemoprotein reductase]: GENERIC:11964; reactive part FMNH2 (CHEBI:57618)
- 3 x O2 [dioxygen]: CHEBI:15379; formula O2, charge 0; SMILES O=O
Right side:
- 7-carboxymellein [7-carboxymellein(1−)]: CHEBI:192525; formula C11H9O5, charge -1; SMILES CC1Cc2ccc(C(=O)[O-])c(O)c2C(=O)O1
- 3 x oxidized [NADPH--hemoprotein reductase]: GENERIC:11965; reactive part FMN (CHEBI:58210)
- 4 x H2O [water]: CHEBI:15377; formula H2O, charge 0; SMILES O
- 4 x H(+) [hydron]: CHEBI:15378; formula H, charge 1; SMILES [H+]
Reaction SMILES (left to right): CC1=CC=C2CC(C)OC(=O)C2=C1O.CC1=C(C)C=C2C(=C1)NC1=C(NC(=O)NC1=O)N2C[C@H](O)[C@H](O)[C@H](O)COP(=O)([O-])[O-].CC1=C(C)C=C2C(=C1)NC1=C(NC(=O)NC1=O)N2C[C@H](O)[C@H](O)[C@H](O)COP(=O)([O-])[O-].CC1=C(C)C=C2C(=C1)NC1=C(NC(=O)NC1=O)N2C[C@H](O)[C@H](O)[C@H](O)COP(=O)([O-])[O-].O=O.O=O.O=O>>CC1CC2=CC=C(C(=O)[O-])C(O)=C2C(=O)O1.CC1=C(C)C=C2C(=C1)/N=C1/C(=O)[N-]C(=O)N=C1N2C[C@H](O)[C@H](O)[C@H](O)COP(=O)([O-])[O-].CC1=C(C)C=C2C(=C1)/N=C1/C(=O)[N-]C(=O)N=C1N2C[C@H](O)[C@H](O)[C@H](O)COP(=O)([O-])[O-].CC1=C(C)C=C2C(=C1)/N=C1/C(=O)[N-]C(=O)N=C1N2C[C@H](O)[C@H](O)[C@H](O)COP(=O)([O-])[O-].[H]O[H].[H]O[H].[H]O[H].[H]O[H].[H+].[H+].[H+].[H+]
Status: preliminary, chemically balanced.

Enzymes curated in Swiss-Prot (2 proteins, 2 organisms):
- Aspergillus carbonarius (strain ITEM 5010): otaC, Cytochrome P450 monooxygenase otaC (A0A1R3RGJ7; physiological direction left-to-right; curator inference; PMID:30054361)
- Aspergillus niger (strain ATCC MYA-4892 / CBS 513.88 / FGSC A1513): otaC, Cytochrome P450 monooxygenase otaC (A2R6G9; physiological direction left-to-right; curator inference; PMID:27667988)

Literature: PMID:30054361

These participants make up RHEA:72771: 7-methylmellein + 3 reduced [NADPH--hemoprotein reductase] + 3 O2 = 7-carboxymellein + 3 oxidized [NADPH--hemoprotein reductase] + 4 H2O + 4 H(+)
Cross-references: MetaCyc RXN-21097
Comment: This reaction has been inferred from deletion experiments.
